aliphatic glucosinolate biosynthesis, side chain elongation cycle

Organism: Arabidopsis thaliana
Source: AraCyc PMN 17

Reactions in order:
1. 5-(methylsulfanyl)-2-oxopentanoate + acetyl-CoA + H2O => H+ + 2-[(3'-methylsulfanyl)propyl]malate + coenzyme A (EC 2.3.3.17; RXNQT-4163)
   enzyme: methylthioalkylmalate synthase, encoded by MAM3 (AT5G23020); activated by Mn2+; inhibited by EDTA; located in chloroplast; evidence: PMID 17369439, 0012432038. Note: 2-isopropylmalate synthase is the first committed enzyme in leucine biosynthesis. It is the branch point of leucine biosynthesis and the other two branched chain amino acid biosynthesis. The enzyme is feedback inhibited by the end product leucine. The Arabidopsis genome contains four highly homologous genes coding for 2-isopropylmalate synthase. Two of them, IMS2 (AT5G23020) and IMS3 (AT5G23010) have been shown to functionally complement an E. coli mutant strain of 2-isopropylmalate synthase. IMS1 (AT1G74040), IMS2 and IMS3 have overlapping yet distinct expression patterns. IMS1 is expressed at low levels in roots, leaves, stems and flowers. IMS2 is expressed at high levels in roots, leaves and stems, but low levels in flowers. IMS3 is also expressed at high levels in roots, leaves and stems but is absent in flowers. The enzymes have not been purified or biochemically characterized.
   enzyme: methylthioalkylmalate synthase, encoded by MAM1 (AT5G23010.1)
2. 2-[(3'-methylsulfanyl)propyl]malate => 2-[(2'-methylsulfanyl)propyl]maleate + H2O (RXN-18184)
   no enzyme is linked to this step in the database
3. 2-[(2'-methylsulfanyl)propyl]maleate + H2O => 3-[(3'-methylsulfanyl)propyl]malate (RXN-18185)
   no enzyme is linked to this step in the database
4. 3-[(3'-methylsulfanyl)propyl]malate + NAD+ <=> 3-carboxy-6-(methylsulfanyl)-2-oxohexanoate + NADH + H+ (RXN-18208)
   no enzyme is linked to this step in the database
5. 3-carboxy-6-(methylsulfanyl)-2-oxohexanoate + H+ => 6-(methylsulfanyl)-2-oxohexanoate + CO2 (RXN-18209; spontaneous)
6. 6-(methylsulfanyl)-2-oxohexanoate + acetyl-CoA + H2O => H+ + 2-[(4'-methylsulfanyl)butyl]malate + coenzyme A (EC 2.3.3.17; RXNQT-4166)
   enzyme: methylthioalkylmalate synthase, encoded by MAM3 (AT5G23020); activated by Mn2+; inhibited by EDTA; located in chloroplast; evidence: PMID 17369439, 0012432038. Note: 2-isopropylmalate synthase is the first committed enzyme in leucine biosynthesis. It is the branch point of leucine biosynthesis and the other two branched chain amino acid biosynthesis. The enzyme is feedback inhibited by the end product leucine. The Arabidopsis genome contains four highly homologous genes coding for 2-isopropylmalate synthase. Two of them, IMS2 (AT5G23020) and IMS3 (AT5G23010) have been shown to functionally complement an E. coli mutant strain of 2-isopropylmalate synthase. IMS1 (AT1G74040), IMS2 and IMS3 have overlapping yet distinct expression patterns. IMS1 is expressed at low levels in roots, leaves, stems and flowers. IMS2 is expressed at high levels in roots, leaves and stems, but low levels in flowers. IMS3 is also expressed at high levels in roots, leaves and stems but is absent in flowers. The enzymes have not been purified or biochemically characterized.
7. 2-[(4'-methylsulfanyl)butyl]malate <=> 2-[(2'-methylsulfanyl)butyl]maleate + H2O (RXN-18186)
   no enzyme is linked to this step in the database
8. 2-[(2'-methylsulfanyl)butyl]maleate + H2O <=> 3-[(4'-methylsulfanyl)butyl]malate (RXN-18187)
   no enzyme is linked to this step in the database
9. 3-[(4'-methylsulfanyl)butyl]malate + NAD+ <=> 3-carboxy-7-(methylsulfanyl)-2-oxoheptanoate + NADH + H+ (RXN-18206)
   no enzyme is linked to this step in the database
10. 3-carboxy-7-(methylsulfanyl)-2-oxoheptanoate + H+ => 7-(methylsulfanyl)-2-oxoheptanoate + CO2 (RXN-18207; spontaneous)
11. 7-(methylsulfanyl)-2-oxoheptanoate + acetyl-CoA + H2O => H+ + 2-[(5'-methylsulfanyl)pentyl]malate + coenzyme A (EC 2.3.3.17; RXNQT-4169)
   enzyme: methylthioalkylmalate synthase, encoded by MAM3 (AT5G23020); activated by Mn2+; inhibited by EDTA; located in chloroplast; evidence: PMID 17369439, 0012432038. Note: 2-isopropylmalate synthase is the first committed enzyme in leucine biosynthesis. It is the branch point of leucine biosynthesis and the other two branched chain amino acid biosynthesis. The enzyme is feedback inhibited by the end product leucine. The Arabidopsis genome contains four highly homologous genes coding for 2-isopropylmalate synthase. Two of them, IMS2 (AT5G23020) and IMS3 (AT5G23010) have been shown to functionally complement an E. coli mutant strain of 2-isopropylmalate synthase. IMS1 (AT1G74040), IMS2 and IMS3 have overlapping yet distinct expression patterns. IMS1 is expressed at low levels in roots, leaves, stems and flowers. IMS2 is expressed at high levels in roots, leaves and stems, but low levels in flowers. IMS3 is also expressed at high levels in roots, leaves and stems but is absent in flowers. The enzymes have not been purified or biochemically characterized.
   follows step 1
12. 2-[(5'-methylsulfanyl)pentyl]malate <=> 2-[(2'-methylsulfanyl)pentyl]maleate + H2O (RXN-18188)
   no enzyme is linked to this step in the database
13. 2-[(2'-methylsulfanyl)pentyl]maleate + H2O <=> 3-[(5'-methylsulfanyl)pentyl]malate (RXN-18189)
   no enzyme is linked to this step in the database
14. 3-[(5'-methylsulfanyl)pentyl]malate + NAD+ <=> 3-carboxy-8-(methylsulfanyl)-2-oxooctanoate + NADH + H+ (RXN-18204)
   no enzyme is linked to this step in the database
15. 3-carboxy-8-(methylsulfanyl)-2-oxooctanoate + H+ => 8-(methylsulfanyl)-2-oxooctanoate + CO2 (RXN-18205; spontaneous)
16. 8-(methylsulfanyl)-2-oxooctanoate + acetyl-CoA + H2O => H+ + 2-[(6'-methylsulfanyl)hexyl]malate + coenzyme A (EC 2.3.3.17; RXNQT-4172)
   enzyme: methylthioalkylmalate synthase, encoded by MAM3 (AT5G23020); activated by Mn2+; inhibited by EDTA; located in chloroplast; evidence: PMID 17369439, 0012432038. Note: 2-isopropylmalate synthase is the first committed enzyme in leucine biosynthesis. It is the branch point of leucine biosynthesis and the other two branched chain amino acid biosynthesis. The enzyme is feedback inhibited by the end product leucine. The Arabidopsis genome contains four highly homologous genes coding for 2-isopropylmalate synthase. Two of them, IMS2 (AT5G23020) and IMS3 (AT5G23010) have been shown to functionally complement an E. coli mutant strain of 2-isopropylmalate synthase. IMS1 (AT1G74040), IMS2 and IMS3 have overlapping yet distinct expression patterns. IMS1 is expressed at low levels in roots, leaves, stems and flowers. IMS2 is expressed at high levels in roots, leaves and stems, but low levels in flowers. IMS3 is also expressed at high levels in roots, leaves and stems but is absent in flowers. The enzymes have not been purified or biochemically characterized.
17. 2-[(6'-methylsulfanyl)hexyl]malate <=> 2-[(2'-methylsulfanyl)hexyl]maleate + H2O (RXN-18190)
   no enzyme is linked to this step in the database
18. 2-[(2'-methylsulfanyl)hexyl]maleate + H2O <=> 3-[(6'-methylsulfanyl)hexyl]malate (RXN-18191)
   no enzyme is linked to this step in the database
19. 3-[(6'-methylsulfanyl)hexyl]malate + NAD+ <=> 3-carboxy-9-(methylsulfanyl)-2-oxononanoate + NADH + H+ (RXN-18202)
   no enzyme is linked to this step in the database
20. 3-carboxy-9-(methylsulfanyl)-2-oxononanoate + H+ => 9-(methylsulfanyl)-2-oxononanoate + CO2 (RXN-18203; spontaneous)
21. 9-(methylsulfanyl)-2-oxononanoate + acetyl-CoA + H2O => H+ + 2-[(7'-methylsulfanyl)heptyl]malate + coenzyme A (EC 2.3.3.17; RXNQT-4175)
   enzyme: methylthioalkylmalate synthase, encoded by MAM3 (AT5G23020); activated by Mn2+; inhibited by EDTA; located in chloroplast; evidence: PMID 17369439, 0012432038. Note: 2-isopropylmalate synthase is the first committed enzyme in leucine biosynthesis. It is the branch point of leucine biosynthesis and the other two branched chain amino acid biosynthesis. The enzyme is feedback inhibited by the end product leucine. The Arabidopsis genome contains four highly homologous genes coding for 2-isopropylmalate synthase. Two of them, IMS2 (AT5G23020) and IMS3 (AT5G23010) have been shown to functionally complement an E. coli mutant strain of 2-isopropylmalate synthase. IMS1 (AT1G74040), IMS2 and IMS3 have overlapping yet distinct expression patterns. IMS1 is expressed at low levels in roots, leaves, stems and flowers. IMS2 is expressed at high levels in roots, leaves and stems, but low levels in flowers. IMS3 is also expressed at high levels in roots, leaves and stems but is absent in flowers. The enzymes have not been purified or biochemically characterized.
22. 2-[(7'-methylsulfanyl)heptyl]malate <=> 2-[(2'-methylsulfanyl)heptyl]maleate + H2O (RXN-18192)
   no enzyme is linked to this step in the database
23. 2-[(2'-methylsulfanyl)heptyl]maleate + H2O <=> 3-[(7'-methylsulfanyl)heptyl]malate (RXN-18193)
   no enzyme is linked to this step in the database
24. 3-[(7'-methylsulfanyl)heptyl]malate + NAD+ <=> 3-carboxy-10-(methylsulfanyl)-2-oxodecanoate + NADH + H+ (RXN-18200)
   no enzyme is linked to this step in the database
25. 3-carboxy-10-(methylsulfanyl)-2-oxodecanoate + H+ => 10-(methylsulfanyl)-2-oxodecanoate + CO2 (RXN-18201; spontaneous)
26. 10-(methylsulfanyl)-2-oxodecanoate + a proteinogenic amino acid <=> L-hexahomomethionine + a 2-oxo carboxylate (EC 2.6.1; RXNQT-4349)
   no enzyme is linked to this step in the database
27. 9-(methylsulfanyl)-2-oxononanoate + a proteinogenic amino acid <=> L-pentahomomethionine + a 2-oxo carboxylate (EC 2.6.1; RXNQT-4348)
   no enzyme is linked to this step in the database
   follows step 20
28. 8-(methylsulfanyl)-2-oxooctanoate + a proteinogenic amino acid <=> L-tetrahomomethionine + a 2-oxo carboxylate (EC 2.6.1; RXNQT-4347)
   no enzyme is linked to this step in the database
   follows step 15
29. 7-(methylsulfanyl)-2-oxoheptanoate + a proteinogenic amino acid <=> L-trihomomethionine + a 2-oxo carboxylate (EC 2.6.1; RXNQT-4346)
   no enzyme is linked to this step in the database
   follows step 10
30. 6-(methylsulfanyl)-2-oxohexanoate + a proteinogenic amino acid <=> L-dihomomethionine + a 2-oxo carboxylate (EC 2.6.1; RXNQT-4345)
   enzyme: 2-oxo-6-methylthiohexanoate aminotransferase, encoded by Atbcat-3 (AT3G49680); located in chloroplast; evidence: PMID 18162591, 12068099. Note: Atbcat-2 (AT1G10070), Atbcat-3 (AT3G49680) and Atbcat-5 (AT5G65780) each encodes a chloroplast branched-chain amino acid aminotransferase. They can complement the yeast leu/iso-leu/val auxotrophy mutant. The location of the enzymes in chloroplast suggested their roles in branched-chain amino acid biosynthesis.
   follows step 5

Genes (8): IMS2, MAM1, BCAT3, IPMI2, IIL1, IMD1, IMD2, IMD3

Identifier: PWYQT-4450
Pathway class: Glucosinolate Biosynthesis
Linked pathways: 10-(methylsulfanyl)-2-oxodecanoate -> glucosinolate biosynthesis from hexahomomethionine; 9-(methylsulfanyl)-2-oxononanoate -> glucosinolate biosynthesis from pentahomomethionine; 8-(methylsulfanyl)-2-oxooctanoate -> glucosinolate biosynthesis from tetrahomomethionine; 7-(methylsulfanyl)-2-oxoheptanoate -> glucosinolate biosynthesis from trihomomethionine; 6-(methylsulfanyl)-2-oxohexanoate -> glucosinolate biosynthesis from dihomomethionine; 5-(methylsulfanyl)-2-oxopentanoate -> glucosinolate biosynthesis from homomethionine -> L-homomethionine biosynthesis
References: PMID 12049923, 16669764, 11198818, 15860428, 11402209, 11706188, 14740211, 17369439, 16702431, 18458837

Summary:
Supporting evidence for this pathway in Arabidopsis thaliana col: Enzyme(s) that catalyzes one or more of the key reactions in this pathway were predicted in Arabidopsis thaliana col. Summary from MetaCyc: General Background Glucosinolates are secondary metabolites found in 16 plant families, including agriculturally important crop plants of the Brassicaceae such cabbage, mustard, oilseed rape, and broccoli, as well as the model plant Arabidopsis thaliana, and are responsible for the typical sharp taste and odor of these plants. The glucosinolates are substituted β-thioglucoside N-hydroxysulfates that are formed from any one of eight amino acids, namely, L-alanine, L-valine, L-leucine, L-isoleucine, L-phenylalanine, L-methionine, L-tyrosine and L-tryptophan. Over 115 naturally occurring glucosinolates have been identified. Much of the diversity amongst glucosinolates arises from the addition of different sized alkyl groups to the side chain of the amino acids, principally valine, phenylalanine and methionine [PMID 18458837]. They have been grouped into aliphatic, aromatic, and indolic types, depending on whether they are derived from methionine, phenylalanine and tyrosine, or tryptophan. Indolylmethyl glucosinolates are found mainly in leaves. For a review, see [PMID 12049923]. Glucosinolates are stored in the vacuole and come into contact with the enzyme EC 3.2.1.147 (myrosinase) upon breakage of the cell. Myrosinase de-glucosylates the glucosinolates, resulting in formation of nitriles, isothiocyanates and thiocyanates. The precise product that is formed depends on the glucosinolate and whether an epithiospecifier protein is present. The breakdown products give the typical sharp taste and odor to many of the members of brassicaceae that are eaten, such as raddish and mustard. Arabidopsis has been shown to accumulate at least 23 different glucosinolates in both seeds and leaves. About This Pathway The elongation of L-methionine starts with its transamination to form a 2-oxo acid (as described in L-homomethionine biosynthesis). The 2-oxo acid is then extended by one methyl group by a condensation with acetyl-CoA, followed by an isomerization reaction and an oxidative decarboxylation reaction. The newly formed 2-oxo acid can be transaminated to homomethionine or undergo further cycles of condensation, isomerization and oxidative decarboxylation to form di, tri, tetra, penta, and hexahomomethionines. Mono, di, tri, tetra, penta, and hexahomomethionines all serve as precursors for aliphatic glucosinolates biosynthesis [PMID 17369439, 16669764]. This side chain elongation cycle resembles the reaction sequence of L-leucine biosynthesis. Correspondingly, some enzymes of leucine biosynthesis also function in methionine chain elongation and vice versa [PMID 18162591, 19597944, 19674406].
